Glyceraldehyde 3-phosphate dehydrogenase (gene gapdh, UniProt Q4H0Z3, BMDBP00695)

Organism: Bos taurus
Type: enzyme
General function: Carbohydrate transport and metabolism

Associated metabolites
D-Glyceraldehyde 3-phosphate; Glyceric acid 1,3-biphosphate; NADH